EC 5.3.1.24: phosphoribosylanthranilate isomerase (BRENDA) (part 2 of 3)
Reaction: N-(5-phospho-beta-D-ribosyl)anthranilate = 1-(2-carboxyphenylamino)-1-deoxy-D-ribulose 5-phosphate

kcat/KM:
- 0.018 mM-1 s-1 for N-(5-phospho-beta-D-ribosyl)anthranilate (mutant enzyme D130V/D176V, in 50 mM HEPES, pH 7.5, at 25°C); Thermotoga maritima [Reisinger 2012]
- 0.019 mM-1 s-1 for N-(5-phospho-beta-D-ribosyl)anthranilate (mutant enzyme D127V/D173V, in 50 mM HEPES, pH 7.5, at 25°C); Thermotoga maritima [Reisinger 2012]
- 0.036 mM-1 s-1 for N-(5-phospho-beta-D-ribosyl)anthranilate (mutant enzyme D127V/D169V, in 50 mM HEPES, pH 7.5, at 25°C); Thermotoga maritima [Reisinger 2012]
- 0.036 mM-1 s-1 for N-(5-phospho-beta-D-ribosyl)anthranilate (mutant enzyme D169V, in 50 mM HEPES, pH 7.5, at 25°C); Thermotoga maritima [Reisinger 2012]
- 0.053 mM-1 s-1 for N-(5-phospho-beta-D-ribosyl)anthranilate (mutant enzyme D173V, in 50 mM HEPES, pH 7.5, at 25°C); Thermotoga maritima [Reisinger 2012]
- 0.074 mM-1 s-1 for N-(5-phospho-beta-D-ribosyl)anthranilate (mutant enzyme D127V, in 50 mM HEPES, pH 7.5, at 25°C); Thermotoga maritima [Reisinger 2012]
- 0.074 mM-1 s-1 for N-(5-phospho-beta-D-ribosyl)anthranilate (mutant enzyme D130V, in 50 mM HEPES, pH 7.5, at 25°C); Thermotoga maritima [Reisinger 2012]
- 13000 mM-1 s-1 for N-(5-phospho-beta-D-ribosyl)anthranilate (in 50 mM HEPES, pH 7.5 at 25°C); Thermotoga maritima [Evran 2012]
- 13000 mM-1 s-1 for N-(5-phospho-beta-D-ribosyl)anthranilate (wild type enzyme, in 50 mM HEPES, pH 7.5, at 25°C); Thermotoga maritima [Reisinger 2012]

Specific activity:
- values for PRAI variants; Thermotoga maritima [Thoma 2000]
- 0.0071 µmol/min/mg (pH 7.6); Ogataea henricii [Bode 1978]
- 102 µmol/min/mg; Saccharomyces cerevisiae [Braus 1988]
- 14.3 µmol/min/mg (37°C); Thermotoga maritima [Sterner 2001]
- 5.15 µmol/min/mg; Bacillus subtilis [Hoch 1979]
- 5.5 µmol/min/mg (37°C, indole-3-glycerol-phosphate synthetase/PRA isomerase complex); Serratia marcescens [Potts 1972]
- 8.78 µmol/min/mg (37°C); Escherichia coli [Kirschner 1987]
- 98.7 µmol/min/mg (monofunctional domain PRAI[ML256-452]); Escherichia coli [Eberhard 1995]

Function:
- metabolism (phosphoribosyl isomerase A takes part in histidine and tryptophan biosynthesis); Streptomyces coelicolor [Noda-Garcia 2010]
- physiological function (enzyme TrpFCtL2, in combination with GTP cyclohydrolase II, i.e. RibA, the first enzyme of riboflavin synthesis, provides a bypass of the first two canonical steps in folate synthesis catalyzed by FolE and FolQ. TrpFCtL2 retains the phosphoribosyl anthranilate isomerase activity of the original annotation); Chlamydia trachomatis [Adams 2014]
- physiological function (expression of Trp1 gene complements the Trp1 mutation in Saccharomyces cerevisiae); Saccharomycopsis fibuligera [Park 2015]

Source tissue:
- ecotype Columbia, expression patterns of the 3 PAI isogenes, which are differentially regulated under normal growth conditions and differentially expressed in a tissue- and cell-type-specific manner; Arabidopsis thaliana [He 2001]
- mycelium; Neurospora crassa [Walker 1986]
- seedling (transgenic, ecotype Columbia); Arabidopsis thaliana [He 2001]

Variants:
- PAI deletion mutant trp6 shows abnormal growth and development, isolated from Wassilewskija ecotype, which contains 4 PAI isogenes, the only active isogene in trp6 is PAI2; Arabidopsis thaliana [He 2001]
- insertion mutagenesis of TRP1 gene; Phytophthora parasitica [Karlovsky 1991]
- insertion of the cleavage sequence of human cytomegalovirus, HCMV, protease, which is an attractive target for antiviral drug development because of its essential function in viral replication, the enzyme serves as substrate for the protease in the screening assay for small molecule inhibitors of the protease, coexpression of HCMV protease with the engineered Trp1p substrate in yeast cells results in site-specific cleavage and functional inactivation of the Trp1p enzyme, thereby leading to an arrest of cell proliferation, this growth arrest can be suppressed by the addition of validated HCMV protease inhibitors, overview; Saccharomyces cerevisiae [Cottier 2006]
- mutationally generated monomers of dimeric PRAI are as active as the dimer, but far more thermolabile, Pro-52/Phe-53 deletion mutant and mutants with multiple point mutations; Thermotoga maritima [Thoma 2000]
- C7A (catalytically inactive mutant); Thermotoga maritima [Henn-Sax 2002]
- D126N (mutant with drastically reduced activity); Thermotoga maritima [Henn-Sax 2002]
- D126N/C7A (catalytically inactive double mutant); Thermotoga maritima [Thoma 2000, Henn-Sax 2002]
- D127V (the mutant shows strongly reduced activity compared to the wild type enzyme); Thermotoga maritima [Reisinger 2012]
- D127V/D169V (the mutant shows strongly reduced activity compared to the wild type enzyme); Thermotoga maritima [Reisinger 2012]
- D127V/D173V (the mutant shows strongly reduced activity compared to the wild type enzyme); Thermotoga maritima [Reisinger 2012]
- D130V (the mutant shows strongly reduced activity compared to the wild type enzyme); Thermotoga maritima [Reisinger 2012]
- D130V/D176V (the mutant shows strongly reduced activity compared to the wild type enzyme); Thermotoga maritima [Reisinger 2012]
- D169V (the mutant shows strongly reduced activity compared to the wild type enzyme); Thermotoga maritima [Reisinger 2012]
- D173V (the mutant shows strongly reduced activity compared to the wild type enzyme); Thermotoga maritima [Reisinger 2012]
- D176V (inactive); Thermotoga maritima [Reisinger 2012]
- Mut_L2_FBPA (loop exchange in the PRAI-LoxP scaffold, position beta/alpha loop 2, sequence of loop SNGGASFIAGKGVKSDVPQ, fructose-bisphosphate aldolase, EC 4.1.2.13); Escherichia coli [Ochoa-Leyva 2009]
- Mut_L2_MR (loop exchange in the PRAI-LoxP scaffold, position beta/alpha loop 2, sequence of loop GYPAL, mandelate racemase, EC 5.1.2.2); Escherichia coli [Ochoa-Leyva 2009]
- Mut_L2_PRAI_WT (loop exchange in the PRAI-LoxP scaffold, position beta/alpha loop 2, sequence of loop VATSPRCVN, phosphoribosylanthranilate isomerase, EC 5.3.1.24); Escherichia coli [Ochoa-Leyva 2009]
- Mut_L2_Ure (loop exchange in the PRAI-LoxP scaffold, position beta/alpha loop 2, sequence of loop GGTGPAAGTHATTCTPG, urease, EC 3.5.1.5); Escherichia coli [Ochoa-Leyva 2009]
- Mut_L4_ADA (loop exchange in the PRAI-LoxP scaffold, position beta/alpha loop 4, sequence of loop GDELGFPGSLF, adenosine diaminase, EC 3.5.4.4); Escherichia coli [Ochoa-Leyva 2009]
- Mut_L4_alphaTS (loop exchange in the PRAI-LoxP scaffold, position beta/alpha loop 4, sequence of loop DVPVQQS, tryptophan synthase, EC 4.2.1.20); Escherichia coli [Ochoa-Leyva 2009]
- Mut_L4_DHDPS (loop exchange in the PRAI-LoxP scaffold, position beta/alpha loop 4, sequence of loop PYYNRPS, dihydrodipicolinate synthase, EC 4.2.1.52); Escherichia coli [Ochoa-Leyva 2009]
- Mut_L4_FBPA (loop exchange in the PRAI-LoxP scaffold, position beta/alpha loop 4, sequence of loop DLSEES, fructose-bisphosphate aldolase, EC 4.1.2.13); Escherichia coli [Ochoa-Leyva 2009]
- Mut_L4_MR (loop exchange in the PRAI-LoxP scaffold, position beta/alpha loop 4, sequence of loop EPTLEHD, mandelate racemase, EC 5.1.2.2); Escherichia coli [Ochoa-Leyva 2009]
- Mut_L4_PBGS (loop exchange in the PRAI-LoxP scaffold, position beta/alpha loop 4, sequence of loop AAMDG, porphobilinogen synthase, EC 4.2.1.24); Escherichia coli [Ochoa-Leyva 2009]
- Mut_L4_PRAI_WT (loop exchange in the PRAI-LoxP scaffold, position beta/alpha loop 4, sequence of loop GNEE, phosphoribosylanthranilate isomerase, EC 5.3.1.24); Escherichia coli [Ochoa-Leyva 2009]
- Mut_L4_TPS (loop exchange in the PRAI-LoxP scaffold, position beta/alpha loop 4, sequence of loop LGQEDLH, thiamine-phosphate diphosphorylase, EC 2.5.1.3); Escherichia coli [Ochoa-Leyva 2009]
- Mut_L4_Ure (loop exchange in the PRAI-LoxP scaffold, position beta/alpha loop 4, sequence of loop EDWGAT, urease, EC 3.5.1.5); Escherichia coli [Ochoa-Leyva 2009]
- Mut_L6_alphaTS (loop exchange in the PRAI-LoxP scaffold, position beta/alpha loop 6, sequence of loop SRAGVTGAENRAALP, tryptophan synthase, EC 4.2.1.20); Escherichia coli [Ochoa-Leyva 2009]
- Mut_L6_DHDPS (loop exchange in the PRAI-LoxP scaffold, position beta/alpha loop 6, sequence of loop TGNL, dihydrodipicolinate synthase, EC 4.2.1.52); Escherichia coli [Ochoa-Leyva 2009]
- Mut_L6_PBGS (loop exchange in the PRAI-LoxP scaffold, position beta/alpha loop 6, sequence of loop PAGAY, porphobilinogen synthase, EC 4.2.1.24); Escherichia coli [Ochoa-Leyva 2009]
- Mut_L6_PRAI_WT (loop exchange in the PRAI-LoxP scaffold, position beta/alpha loop 6, sequence of loop NGQGGSGQRFD, phosphoribosylanthranilate isomerase, EC 5.3.1.24); Escherichia coli [Ochoa-Leyva 2009]
- R139N (mutant, used for crystallization, steady-state Michaelis-Menten enzyme kinetic is studied); Streptomyces coelicolor [Noda-Garcia 2010]
- R19A (mutant, steady-state Michaelis-Menten enzyme kinetic is studied); Streptomyces coelicolor [Noda-Garcia 2010]
- S81T (mutant, steady-state Michaelis-Menten enzyme kinetic is studied); Streptomyces coelicolor [Noda-Garcia 2010]

Subunits:
- dimer; Thermotoga maritima, Thermus thermophilus HB8, Escherichia coli [Henn-Sax 2002, Taka 2005, Akanuma 2008]
- dimer (active form); Neurospora crassa [Huetter 1986]
- dimer (the indole-3-glycerol-phosphate synthetase/PRA isomerase fragment of the multifunctional anthranilate synthetase complex beta subunit exists as a dimer); Neurospora crassa [Walker 1986]
- homodimer (2 * 23040, calculated from the amino acid sequence); Thermotoga maritima [Thoma 2000, Sterner 1996, Sterner 2001]
- homodimer (2 identical (betaalpha)8-barrel subunits, which are associated back-to-back and locked together by a hydrophobic loop); Thermotoga maritima [Thoma 2000, Hennig 1997]
- monomer; Saccharomyces cerevisiae, Escherichia coli [Braus 1988, Priestle 1987, Ochoa-Leyva 2009]
- monomer (1 * 15100, multi-angle laser light-scattering); Escherichia coli [Setiyaputra 2011]
- monomer (1 * 21800, SDS-PAGE); Bacillus subtilis [Hoch 1979]
- monomer (1 * 48000, indole-3-glycerol-phosphate synthetase/PRA isomerase complex, SDS-PAGE); Serratia marcescens, Escherichia coli [Potts 1972, Bisswanger 1979]
- monomer (1 * 49370, calculated from the amino acid sequence); Escherichia coli [Kirschner 1987]
- monomer (1 * 49400, indole-3-glycerol-phosphate synthetase/PRA isomerase complex); Salmonella enterica subsp. enterica serovar Typhimurium, Escherichia coli, Serratia marcescens [Kirschner 1987]
- monomer (1 * 49500, indole-3-glycerol-phosphate synthetase/PRA isomerase complex, amino acid sequence analysis); Escherichia coli [White 1982]
- monomer (separate monomeric enzyme); Bacillus subtilis, Pseudomonas putida, Acinetobacter calcoaceticus [Kirschner 1987]
- monomer (thermodynamically stable and entropically optimized monomeric TIM-barrel enzyme); Pyrococcus furiosus [Repo 2012]
- monomer (x-ray crystallography); Escherichia coli [Akanuma 2011]
- More crystallographic analysis suggests that TrpF is unable to form a dimer; Thermococcus kodakarensis [Perveen 2016]

Molecular weight:
- MWs of PRAI variants; Thermotoga maritima [Thoma 2000]
- 15100 Da (1 * 15100, multi-angle laser light-scattering); Escherichia coli [Setiyaputra 2011]
- 160000 Da (component IIb of the anthranilate synthetase complex with PRA isomerase and indole-3-glycerol phosphate synthetase activities, gel filtration); Neurospora crassa [Arroyo-Begovich 1973]
- 185000 Da (indole-3-glycerol-phosphate synthetase/PRA isomerase complex, gel filtration); Ogataea henricii [Bode 1978]
- 21800 Da (1 * 21800, SDS-PAGE); Bacillus subtilis [Hoch 1979]
- 22900 Da (PRAI-LoxP, His-tag, apparent molecular mass, protein concentration 2.0 microM); Escherichia coli [Ochoa-Leyva 2009]
- 22900 Da (PRAI-LoxP, His-tag, apparent molecular mass, protein concentration 20 microM); Escherichia coli [Ochoa-Leyva 2009]
- 23000 Da; Saccharomyces cerevisiae [Eberhard 1995]
- 23000 Da (gel filtration); Saccharomyces cerevisiae [Braus 1988]
- 23000 Da (monomeric domain PRAI[ML256-452], gel filtration and analytical ultracentrifugation); Escherichia coli [Eberhard 1995]
- 23040 Da (2 * 23040, calculated from the amino acid sequence); Thermotoga maritima [Thoma 2000, Sterner 1996, Sterner 2001]
- 23100 Da (calculated from amino acid sequence); Escherichia coli [Akanuma 2008]
- 24100 Da (PRAI-LoxP, theoretical); Escherichia coli [Ochoa-Leyva 2009]
- 26300 Da (gel filtration); Bacillus subtilis [Hoch 1979]
- 30200 Da (dimer, gel filtration); Thermotoga maritima [Thoma 2000, Sterner 2001]
- 45000 Da (indole-3-glycerol-phosphate synthetase/PRA isomerase complex, gel filtration); Aeromonas caviae, Serratia rubidaea [Largen 1975]
- 46000 Da (indole-3-glycerol-phosphate synthetase/PRA isomerase complex, sedimentation equilibrium); Escherichia coli [Bisswanger 1979]
- 47000 Da (indole-3-glycerol-phosphate synthetase/PRA isomerase complex, gel filtration); Citrobacter freundii [Largen 1975]
- 48000 Da (1 * 48000, indole-3-glycerol-phosphate synthetase/PRA isomerase complex, SDS-PAGE); Escherichia coli [Bisswanger 1979]
- 48000 Da (indole-3-glycerol-phosphate synthetase/PRA isomerase complex, gel filtration); Pectobacterium carotovorum, Serratia marcescens [Largen 1975, Potts 1972]
- 49370 Da (1 * 49370, calculated from the amino acid sequence); Escherichia coli [Kirschner 1987]
- 49400 Da (1 * 49400, indole-3-glycerol-phosphate synthetase/PRA isomerase complex); Salmonella enterica subsp. enterica serovar Typhimurium, Escherichia coli, Serratia marcescens [Kirschner 1987]
- 49500 Da (1 * 49500, indole-3-glycerol-phosphate synthetase/PRA isomerase complex, amino acid sequence analysis); Escherichia coli [White 1982]
- 49600 Da (dimer, sedimentation equilibrium analysis); Thermotoga maritima [Thoma 2000, Sterner 1996, Sterner 2001]
- 49800 Da (PRAI-LoxP, His-tag, apparent molecular mass, protein concentration 100 microM, deduced association state dimer); Escherichia coli [Ochoa-Leyva 2009]
- 53000 Da (indole-3-glycerol-phosphate synthetase/PRA isomerase complex, gel filtration); Proteus vulgaris [Largen 1975]
- 56000 Da (indole-3-glycerol-phosphate synthetase/PRA isomerase fragment of the multifunctional anthranilate synthetase complex beta subunit, gel filtration); Neurospora crassa [Walker 1986]

pH optimum:
- 7.5 (activity assay); Streptomyces coelicolor [Noda-Garcia 2010]
- 7.5 (assay at); Escherichia coli, Saccharomyces cerevisiae, Thermotoga maritima [Hommel 1989, Thoma 2000, Sterner 1996, Henn-Sax 2002]
- 7.6; Ogataea henricii [Bode 1978]
- 8.6 (assay at); Escherichia coli [Kirschner 1987]

Temperature optimum:
- 25 assay at; Escherichia coli, Saccharomyces cerevisiae [Hommel 1995]
- 25 °C (activity assay); Streptomyces coelicolor [Noda-Garcia 2010]
- 25 °C (assay at); Escherichia coli, Saccharomyces cerevisiae, Thermotoga maritima [Hommel 1989, Thoma 2000, Sterner 1996, Henn-Sax 2002]
- 37 °C (assay at); Serratia marcescens, Neurospora crassa [Potts 1972, Arroyo-Begovich 1973]

pH stability:
- denaturation at acidic pH is correlated with the dissociation of its dimeric form; Thermus thermophilus HB8 [Taka 2005]
- extremely stable towards acidic pH; Thermotoga maritima [Thoma 2000]
- 3.2 (strongly resistant toward inactivation by acidification to pH 3.2); Thermotoga maritima [Sterner 1996]
- 6.5-7.5 (25°C, 16 h, most stable in potassium phosphate buffer, in presence of 1 mM dithioerythritol); Escherichia coli [Bisswanger 1979]

Thermal stability:
- extremely thermostable; Thermotoga maritima [Thoma 2000, Henn-Sax 2002]
- mutationally generated monomers of PRAI are as active as the dimer, but far more thermolabile; Thermotoga maritima [Thoma 2000]
- structural features resonsible for the high thermostability; Thermotoga maritima [Hennig 1997, Sterner 2001]
- 48-50 °C (the melting temperatures of wild type TrpF are 48 and 50°C when the protein concentrations are 0.002 and 0.02 mM, respectively); Escherichia coli [Akanuma 2008]
- 85 °C (dimer, half-life: 310 min); Thermotoga maritima [Thoma 2000, Sterner 1996, Sterner 2001]
- 85 °C (monomeric variants, half-life: 3-5 min); Thermotoga maritima [Thoma 2000]
- 91.5 °C (dimer, half-life: 50 min); Thermotoga maritima [Sterner 1996]
- 95 °C (dimer, strongly resistant toward inactivation up to 95°C, half-life: 21 min); Thermotoga maritima [Sterner 1996]

Stability:
- 10-15% v/v glycerol stabilizes; Bacillus subtilis [Hoch 1979]
- enzyme is resistant to protease attack; Escherichia coli [Kirschner 1987]
- extremely stable enzyme; Thermotoga maritima [Thoma 2000, Sterner 1996, Sterner 2001]
- extremely stable towards proteolytic attack; Thermotoga maritima [Thoma 2000, Sterner 1996]

Storage:
- 4°C, 0.8 M sucrose, 7 days, 20% loss of activity, 15 days, 65% loss of activity; Bacillus subtilis [Hoch 1979]
- 4°C, 10-15% v/v glycerol, 6-15 days, average of 24% loss of activity; Bacillus subtilis [Hoch 1979]
- 4°C, 24h, 35% loss of activity; Ogataea henricii [Bode 1978]
- 4°C, under argon, months, stable; Escherichia coli [Kirschner 1987]

Oxidation stability:
- very susceptible to autooxidation catalyzed by Cu2+ and other heavy metal ions, oxidation is prevented by EDTA and dithioerythritol; Escherichia coli [Kirschner 1987]

Crystal structure:
- hanging drop vapor diffusion method; Thermotoga maritima [Sterner 1996, Henn-Sax 2002]
- hanging-drop vapour-diffusion experiments at room temperature, crystallizes in space group P6(1), structure is determined at 1.75 A resolution; Pyrococcus furiosus [Repo 2012]
- hanging-drop vapour-diffusion method, crystallized using the hanging-drop method in 1.5 M ammonium sulfate and 100 mM sodium citrate pH 4.8. Crystals are obtained up to 0.05 * 0.05 * 0.3 mM size, space group P3(1,2)21, unit cell parameters a = 65.1 A, c = 104.7 A; Streptomyces coelicolor [Wright 2004]
- mutationally generated monomeric PRA isomerase, comparison to PRAI dimer; Thermotoga maritima [Thoma 2000]
- oil microbatch method; Thermus thermophilus HB8 [Taka 2005]
- repeated seeding technique; Escherichia coli [White 1982]
- the structure of the PriA mutant R139N is determined to a resolution of 1.95 A; Streptomyces coelicolor [Noda-Garcia 2010]
- three-dimensional structure of indole-3-glycerol-phosphate synthetase/PRA isomerase complex determined by X-ray crystallography; Escherichia coli [Priestle 1987, White 1982]
- to 1.85 and 1.75 A resolution, space groups C2 and P1; Thermococcus kodakarensis [Perveen 2016]
- x-ray structure; Thermotoga maritima [Hennig 1997, Sterner 2001]
- X-ray structure of a complex between TrpF and its product analogue reduced 1-(2-carboxyphenylamino)-1-deoxy-D-ribulose 5-phosphate; Thermotoga maritima [Henn-Sax 2002]

Cloning:
- cloning of trpF mutants, expression in Escherichia coli BL21(DE3); Thermotoga maritima [Thoma 2000, Henn-Sax 2002]
- ecotype Columbia, 3 PAI isogenes: PAI1, PAI2 and PAI3; Arabidopsis thaliana [He 2001]
- expressed in Escherichia coli; Thermotoga maritima [Evran 2012]
- expressed in Escherichia coli BL21(DE3) cells; Escherichia coli [Setiyaputra 2011]
- expressed in Escherichia coli M15 (pREP4) cells; Escherichia coli [Akanuma 2011]
- expressed in Escherichia coli XL1-Red cells; Escherichia coli [Patrick 2008]
- expression in Escherichia coli; Chlamydia trachomatis [Adams 2014]
- into the vector pET-15b; Streptomyces coelicolor [Noda-Garcia 2010]
- overview over trp/TRP genes encoding PRAI, functional organization of enzymes of tryptophan biosynthesis; Escherichia coli, Saccharomyces cerevisiae, Aspergillus nidulans, Neurospora crassa, Schizosaccharomyces pombe, Coprinopsis lagopus [Huetter 1986]
- separate enzyme encoded by an independent gene, not associated with indole-3-glycerol-phosphate synthetase; Saccharomyces cerevisiae [Huetter 1986, Braus 1988]
- separation of the 2 domains of the indole-3-glycerol-phosphate synthetase/PRA isomerase complex on the gene level, expression of monofunctional PRAI[ML256-452] in Escherichia coli W3110 trpR, deltatrp EA2; Escherichia coli [Eberhard 1995]
- sequence of trpCF gene encoding indole-3-glycerol-phosphate synthetase/PRA isomerase complex; Escherichia coli [Priestle 1987]
- the expression of PRAI-LoxP variants is performed in Escherichia coli Rosetta 2 cells transformed with pET28b+ plasmids containing the encoding sequences; Escherichia coli [Ochoa-Leyva 2009]
- TRP1 gene encoding indole-3-glycerol-phosphate synthetase/PRA isomerase complex is cloned, expressed in Escherichia coli and sequenced; Phytophthora parasitica [Karlovsky 1991]
- TRP1 gene encoding multifunctional enzyme is cloned in Escherichia coli and sequenced; Neurospora crassa [Huetter 1986]
- TRP1 gene is cloned in Escherichia coli and sequenced; Saccharomyces cerevisiae [Huetter 1986]
- TRP1 gene regulation, cloning; Saccharomyces cerevisiae [Braus 1988]
- TRPC gene encoding multifunctional enzyme is cloned in Escherichia coli and sequenced; Aspergillus nidulans [Huetter 1986]
- trpDFEG gene cluster, trpF gene encodes PRA isomerase; Haloferax volcanii [Lam 1992]
- trpF gene is cloned and expressed in Escherichia coli; Thermotoga maritima [Sterner 1996, Hennig 1997, Sterner 2001]

Purification:
- 165fold; Saccharomyces cerevisiae [Braus 1988]
- 21fold; Ogataea henricii [Bode 1978]
- a nickel Sepharose column, HisTrap FF, and a gel-filtration column, Sephacryl S200, are used; Escherichia coli [Ochoa-Leyva 2009]
- best isolated from mutant trp A2; Escherichia coli [Creighton 1970]
- component IIb of the anthranilate synthetase complex, purified from trp2 mutant; Neurospora crassa [Arroyo-Begovich 1973]
- HisTrap FF nickel affinity column chromatography; Escherichia coli [Akanuma 2011]
- indole-3-glycerol-phosphate synthetase/PRA isomerase complex; Escherichia coli [Hommel 1989, Creighton 1970, Kirschner 1987, Bisswanger 1979, White 1982]
- indole-3-glycerol-phosphate synthetase/PRA isomerase complex, 70fold; Serratia marcescens [Potts 1972]
- indole-3-glycerol-phosphate synthetase/PRA isomerase fragment of the multifunctional anthranilate synthetase complex beta subunit; Neurospora crassa [Walker 1986]
- monomeric domain PRAI[ML256-452] and bifunctional IGPS:PRAI; Escherichia coli [Eberhard 1995, Hommel 1995]
- mutationally generated monomeric PRA isomerase; Thermotoga maritima [Thoma 2000]
- Ni-NTA agarose column chromatography and Superdex 75 gel filtration; Escherichia coli [Setiyaputra 2011]
- Ni-NTA column chromatography; Escherichia coli [Patrick 2008]
- Ni-NTA column chromatography, HiTrap Q column chromatography, Superdex 200 gel filtration; Escherichia coli [Akanuma 2008]
- partial; Pisum sativum, Zea mays [Hankins 1976]
- recombinant PRAI, expressed in Escherichia coli; Thermotoga maritima [Sterner 1996, Sterner 2001]
- recombinant xPRAI, expressed in Escherichia coli; Saccharomyces cerevisiae [Eberhard 1995, Hommel 1995]
- TrpF mutants C7A, D126N and C7A/D126N double mutant; Thermotoga maritima [Henn-Sax 2002]

References:
[Hoch 1979] Hoch, S.O. Isolation and characterization of two tryptophan biosynthetic enzymes, indoleglycerol phosphate synthase and phosphoribosyl anthranilate isomerase, from Bacillus subtilis (1979), J. Bacteriol., 139, 362-368.
[Largen 1975] Largen, M.; Belser, W.L. Tryptophan biosynthetic pathway in the Enterobacteriaceae: some physical properties of the enzymes (1975), J. Bacteriol., 121, 239-249.
[Potts 1972] Potts, J.M.; Drapeau, G.R. Partial characterization of phosphoribosyl transferase, phosphoribosyl anthranilate isomerase, and indole glycerol phosphate synthase from Serratia marcescens (1972), J. Bacteriol., 111, 334-339.
[Eberhard 1995] Eberhard, M.; Tsai-Pflugfelder, M.; Bolewska, K.; Hommel, U.; Kirschner, K. Indoleglycerol phosphate synthase - phosphoribosyl anthranilate isomerase: comparison of the bifunctional enzyme from Escherichia coli with engineered monofunctional domains (1995), Biochemistry, 34, 5419-5428.
[Hommel 1989] Hommel, U.; Lustig, A.; Kirschner, K. Purification and characterization of yeast anthranilate phosphoribosyltransferase (1989), Eur. J. Biochem., 180, 33-40.
[Creighton 1970] Creighton, T.E.; Yanofsky, C. Chorismate to tryptophan (Escherichia coli) - anthranilate synthethase, PR transferase; PRA isomerase, InGP synthetase, tryptophan synthetase (1970), Methods Enzymol., 17A, 365-380.
[Huetter 1986] Huetter, R.; Niederberger, P.; DeMoss, J.A. Tryptophan biosynthetic genes in eukaryotic microorganisms (1986), Annu. Rev. Microbiol., 40, 55-77.
[Braus 1988] Braus, G.H.; Luger, K.; Paravicini, G.; Schmidheini, T.; Kirschner, K.; Huetter, R. The role of the TRP1 gene in tryptophan biosynthesis (1988), J. Biol. Chem., 263, 7868-7875.
[Hankins 1976] Hankins, C.N.; Largen, M.T.; Mills, S.E. Some physical characteristics of the enzymes of L-tryptophan biosynthesis in higher plants (1976), Plant Physiol., 57, 101-104.
[Kirschner 1987] Kirschner, K.; Szadkowski, H.; Jardetzky, T.S.; Hager, V. Phosphoribosylanthranilate isomerase-indoleglycerol-phosphate synthase from Escherichia coli (1987), Methods Enzymol., 142, 386-397.
[Hommel 1995] Hommel, U.; Eberhard, M.; Kirschner, K. Phosphoribosyl anthranilate isomerase catalyzes a reversible amadori reaction (1995), Biochemistry, 34, 5429-5439.
[Arroyo-Begovich 1973] Arroyo-Begovich, A.; DeMoss, J.A. The isolation of the components of the anthranilate synthetase complex from Neurospora crassa (1973), J. Biol. Chem., 248, 1262-1267.
[Bisswanger 1979] Bisswanger, H.; Kirschner, K.; Cohn, W.; Hager, V.; Hansson, E. N-(5-Phosphoribosyl)anthranilate isomerase-indoleglycerol-phosphate synthase. 1. A Substrate analogue binds to two different binding sites on the bifunctional enzyme from Escherichia coli (1979), Biochemistry, 18, 5946-5953.
[Priestle 1987] Priestle, J.P.; Gruetter, M.G.; White, J.L.; Vincent, M.G.; Kania, M; Wilson, E.; Jardetzky, T.S.; Kirschner, K.; Jansonius, J.N. Three-dimensional structure of the bifunctional enzyme N-(5'-phosphoribosyl)anthranilate isomerase-indole-3-glycerol-phosphate synthase from Escherichia coli (1987), Proc. Natl. Acad. Sci. USA, 84, 5690-5694.
[Walker 1986] Walker, M.S.; DeMoss, J.A. Organisation of the functional domains of anthranilate synthase from Neurospora crassa (1986), J. Biol. Chem., 261, 16073-16077.
[Karlovsky 1991] Karlovsky, P.; Prell, H.H. The TRP1 gene of Phytophora parasitica encoding indole-3-glycerolphosphate synthase-N-(5'-phossphoribosyl)anthranilate isomerase: structure and evolutionary distance from homologous fungal genes (1991), Gene, 109, 161-165.
[Lam 1992] Lam, W.L.; Logan, S.M.; Doolittle, W.F. Genes for tryptophan biosynthesis in the halophilic archaebacterium Haloferax volcanii: the trpDFEG cluster (1992), J. Bacteriol., 174, 1694-1697.
[Bode 1978] Bode, R.; Birnbaum, D. Die Enzyme der Biosynthese aromatischer Aminos„uren bei Hansenula henricii: Phosohoribosyl-Anthranilate-Isomerase und Indolglycerin-Phosphate-Synthase (E:C:4.1.1.48) (1978), Z. Allg. Mikrobiol., 9, 629-635.
[White 1982] White, J.L.; Gruetter, M.G.; Wilson, E.; Thaller, C.; Ford, G.C.; Smit, J.D.G.; Jansonius, J.N.; Kirschner, K. Crystallization and preliminary X-ray crystallographic data of the bifunctional enzyme phosphoribosyl-anthranilate isomerase-indole-3-glycerol-phosphate synthase from Escherichia coli (1982), FEBS Lett., 148, 87-90.
[Thoma 2000] Thoma, R.; Hennig, M.; Sterner, R.; Kirschner, K. Structure and function of mutationally generated monomers of dimeric phosphoribosylanthranilate isomerase from Thermotoga maritima (2000), Structure, 8, 265-276.
[Sterner 1996] Sterner, R.; Kleemann, G.R.; Szadkowski, H.; Lustig, A.; Hennig, M.; Kirschner, K. Phosphoribosyl anthranilate isomerase from Thermotoga maritima is an extremely stable and active homodimer (1996), Protein Sci., 5, 2000-2008.
[He 2001] He, Y.; Li, J. Differential expression of triplicate phosphoribosylanthranilate isomerase isogenes in the tryptophan biosynthetic pathway of Arabidopsis thaliana (L.) Heynh. (2001), Planta, 212, 641-647.
[Hennig 1997] Hennig, M.; Sterner, R.; Kirschner, K.; Jansonius, J.N. Crystal structure at 2.0 A resolution of phosphoribosyl anthranilate isomerase from the hyperthermophile Thermotoga maritima: possible determinants of protein stability (1997), Biochemistry, 36, 6009-6016.
[Sterner 2001] Sterner, R.; Merz, A.; Thoma, R.; Kirschner, K. Phosphoribosylanthranilate isomerase and indoleglycerol-phosphate synthase: tryptophan biosynthetic enzymes from Thermotoga maritima (2001), Methods Enzymol., 331, 270-280.
[Henn-Sax 2002] Henn-Sax, M.; Thoma, R.; Schmidt, S.; Hennig, M.; Kirschner, K.; Sterner, R. Two (betaalpha)8-barrel enzymes of histidine and tryptophan biosynthesis have similar reaction mechanisms and common strategies for protecting their labile substrates (2002), Biochemistry, 41, 12032-12042.
[Wright 2004] Wright, H.; Barona-Gomez, F.; Hodgson, D.A.; Fueloep, V. Expression, purification and preliminary crystallographic analysis of phosphoribosyl isomerase (PriA) from Streptomyces coelicolor (2004), Acta Crystallogr. Sect. D, D60, 534-536.
[Taka 2005] Taka, J.; Ogasahara, K.; Jeyakanthan, J.; Kunishima, N.; Kuroishi, C.; Sugahara, M.; Yokoyama, S.; Yutani, K. Stabilization due to dimer formation of phosphoribosyl anthranilate isomerase from Thermus thermophilus HB8: X-ray Analysis and DSC experiments (2005), J. Biochem., 137, 569-578.
[Cottier 2006] Cottier, V.; Barberis, A.; Luethi, U. Novel yeast cell-based assay to screen for inhibitors of human cytomegalovirus protease in a high-throughput format (2006), Antimicrob. Agents Chemother., 50, 565-571.
[Patrick 2008] Patrick, W.M.; Matsumura, I. A study in molecular contingency: glutamine phosphoribosylpyrophosphate amidotransferase is a promiscuous and evolvable phosphoribosylanthranilate isomerase (2008), J. Mol. Biol., 377, 323-336.
[Akanuma 2008] Akanuma, S.; Yamagishi, A. Experimental evidence for the existence of a stable half-barrel subdomain in the (beta/alpha)8-barrel fold (2008), J. Mol. Biol., 382, 458-466.
[Ochoa-Leyva 2009] Ochoa-Leyva, A.; Soberon, X.; Sanchez, F.; Argueello, M.; Montero-Moran, G.; Saab-Rincon, G. Protein design through systematic catalytic loop exchange in the (beta/alpha)8 fold (2009), J. Mol. Biol., 387, 949-964.
[Noda-Garcia 2010] Noda-Garcia, L.; Camacho-Zarco, A.R.; Verdel-Aranda, K.; Wright, H.; Soberon, X.; Fueloep, V.; Barona-Gomez, F. Identification and analysis of residues contained on beta --> alpha loops of the dual-substrate (beta alpha)8 phosphoribosyl isomerase A specific for its phosphoribosyl anthranilate isomerase activity (2010), Protein Sci., 19, 535-543.
[Setiyaputra 2011] Setiyaputra, S.; Mackay, J.P.; Patrick, W.M. The structure of a truncated phosphoribosylanthranilate isomerase suggests a unified model for evolution of the (betaalpha)8 barrel fold (2011), J. Mol. Biol., 408, 291-303.
[Akanuma 2011] Akanuma, S.; Yamagishi, A. Roles for the two N-terminal (beta/alpha) modules in the folding of a (beta/alpha)8-barrel protein as studied by fragmentation analysis (2011), Proteins, 79, 221-231.
[Repo 2012] Repo, H.; Oeemig, J.S.; Djupsjöbacka, J.; Iwai, H.; Heikinheimo, P. A monomeric TIM-barrel structure from Pyrococcus furiosus is optimized for extreme temperatures (2012), Acta Crystallogr. Sect. D, 68, 1479-1487.
[Evran 2012] Evran, S.; Telefoncu, A.; Sterner, R. Directed evolution of (betaalpha)8-barrel enzymes: establishing phosphoribosylanthranilate isomerisation activity on the scaffold of the tryptophan synthase alpha-subunit (2012), Protein Eng. Des. Sel., 25, 285-293.
[Reisinger 2012] Reisinger, B.; Bocola, M.; List, F.; Claren, J.; Rajendran, C.; Sterner, R. A sugar isomerization reaction established on various (betaalpha)8-barrel scaffolds is based on substrate-assisted catalysis (2012), Protein Eng. Des. Sel., 25, 751-760.
[Adams 2014] Adams, N.E; Thiaville, J.J; Proestos, J.; Juarez-Vazquez, A.L.; McCoy, A.J.; Barona-Gomez, F.; Iwata-Reuyl, D.; de Crecy-Lagard, V.; Maurelli, A.T. Promiscuous and adaptable enzymes fill "holes" in the tetrahydrofolate pathway in Chlamydia species (2014), mBio, 5, e01378-14.
[Perveen 2016] Perveen, S.; Rashid, N.; Papageorgiou, A. Crystal structure of a phosphoribosyl anthranilate isomerase from the hyperthermophilic archaeon Thermococcus kodakaraensis (2016), Acta Crystallogr. Sect. F, 72, 804-812 .
[Park 2015] Park, E.H.; Kim, M.D. Isolation of the phosphoribosyl anthranilate isomerase gene (TRP1) from starch-utilizing yeast Saccharomycopsis fibuligera (2015), J. Microbiol. Biotechnol., 25, 1324-1327 .